Cadmium (part 8 of 30)
Mus musculus, Comparative Toxicogenomics Database, MeSH D002104

- [Cadmium Chloride results in increased abundance of Cadmium] which results in decreased expression of EMC8 mRNA (PMID 37236586)
- [Cadmium Chloride results in increased abundance of Cadmium] which results in increased expression of EMC9 mRNA (PMID 37236586)
- [Cadmium Chloride results in increased abundance of Cadmium] which results in decreased expression of EMG1 mRNA (PMID 37236586)
- [Cadmium Chloride results in increased abundance of Cadmium] which results in decreased expression of EML5 mRNA (PMID 37236586)
- [Cadmium Chloride results in increased abundance of Cadmium] which results in increased expression of EML5 mRNA (PMID 28111341)
- [Cadmium Chloride results in increased abundance of Cadmium] which results in increased expression of EMP2 mRNA (PMID 28111341)
- [Cadmium Chloride results in increased abundance of Cadmium] which results in decreased expression of ENC1 mRNA (PMID 37236586)
- [Cadmium Chloride results in increased abundance of Cadmium] which results in increased expression of ENHO mRNA (PMID 37236586)
- [Cadmium Chloride results in increased abundance of Cadmium] which results in increased expression of ENO1B mRNA (PMID 37236586)
- [Cadmium Chloride results in increased abundance of Cadmium] which results in increased expression of ENPP1 mRNA (PMID 37236586)
- [Cadmium Chloride results in increased abundance of Cadmium] which results in increased expression of ENPP2 mRNA (PMID 37236586)
- [Cadmium Chloride results in increased abundance of Cadmium] which results in decreased expression of ENSA mRNA (PMID 37325564)
- [Cadmium Chloride results in increased abundance of Cadmium] which affects the expression of ENTPD1 mRNA (PMID 37236586)
- [Cadmium Chloride results in increased abundance of Cadmium] which results in increased expression of ENTPD1 mRNA (PMID 37236586)
- [Cadmium Chloride results in increased abundance of Cadmium] which results in increased expression of ENTPD6 mRNA (PMID 37236586)
- [Cadmium Chloride results in increased abundance of Cadmium] which results in increased expression of ENY2 mRNA (PMID 37236586)
- Cadmium promotes the reaction [MTF1 protein binds to EP300 protein] (PMID 18458062)
- [Cadmium Chloride results in increased abundance of Cadmium] which results in decreased expression of EP400 mRNA (PMID 28111341)
- [Cadmium Chloride results in increased abundance of Cadmium] which results in increased expression of EPAS1 mRNA (PMID 37325564)
- [Cadmium Chloride results in increased abundance of Cadmium] which results in decreased expression of EPB41 mRNA (PMID 37236586)
- [Cadmium Chloride results in increased abundance of Cadmium] which results in increased expression of EPB41L1 mRNA (PMID 37236586)
- [Cadmium Chloride results in increased abundance of Cadmium] which results in decreased expression of EPB41L3 mRNA (PMID 37325564)
- [Cadmium Chloride results in increased abundance of Cadmium] which results in increased expression of EPB41L3 mRNA (PMID 37236586)
- [Cadmium Chloride results in increased abundance of Cadmium] which results in decreased expression of EPCIP mRNA (PMID 28111341)
- [Cadmium Chloride results in increased abundance of Cadmium] which results in increased expression of EPDR1 mRNA (PMID 37325564)
- [Cadmium Chloride results in increased abundance of Cadmium] which results in increased expression of EPHA1 mRNA (PMID 37236586)
- [Cadmium Chloride results in increased abundance of Cadmium] which results in increased expression of EPHA3 mRNA (PMID 37236586)
- [Cadmium Chloride results in increased abundance of Cadmium] which results in increased expression of EPHA8 mRNA (PMID 36114956)
- [Cadmium Chloride results in increased abundance of Cadmium] which results in decreased expression of EPHB3 mRNA (PMID 37325564)
- [Cadmium Chloride results in increased abundance of Cadmium] which results in increased expression of EPHX1 mRNA (PMID 37236586)
- [Cadmium Chloride results in increased abundance of Cadmium] which results in increased expression of EPN2 mRNA (PMID 28111341)
- [Cadmium Chloride results in increased abundance of Cadmium] which results in decreased expression of EPOP mRNA (PMID 37236586)
- [Cadmium Chloride results in increased abundance of Cadmium] which affects the expression of EPPK1 mRNA (PMID 37236586)
- [Cadmium Chloride results in increased abundance of Cadmium] which results in decreased expression of EPRS1 mRNA (PMID 37236586)
- [Cadmium Chloride results in increased abundance of Cadmium] which results in increased expression of EPS15L1 mRNA (PMID 37236586)
- [Cadmium Chloride results in increased abundance of Cadmium] which results in decreased expression of EPS8L2 mRNA (PMID 37236586)
- [Cadmium Chloride results in increased abundance of Cadmium] which results in increased expression of EPSTI1 mRNA (PMID 37325564)
- [Cadmium Chloride results in increased abundance of Cadmium] which results in increased expression of ERBB2 mRNA (PMID 37236586)
- [Cadmium Chloride results in increased abundance of Cadmium] which results in decreased expression of ERBIN mRNA (PMID 37236586)
- [Cadmium Chloride results in increased abundance of Cadmium] which results in increased expression of ERCC6L2 mRNA (PMID 37236586)
- [Cadmium Chloride results in increased abundance of Cadmium] which results in decreased expression of ERDR1X mRNA (PMID 28111341)
- [Cadmium Chloride results in increased abundance of Cadmium] which results in decreased expression of ERF mRNA (PMID 37325564)
- [Cadmium Chloride results in increased abundance of Cadmium] which results in increased expression of ERF mRNA (PMID 37236586)
- [Cadmium Chloride results in increased abundance of Cadmium] which results in increased expression of ERG28 mRNA (PMID 37325564)
- [Cadmium Chloride results in increased abundance of Cadmium] which results in decreased expression of ERGIC1 mRNA (PMID 37325564)
- [Cadmium Chloride results in increased abundance of Cadmium] which results in increased expression of ERGIC3 mRNA (PMID 37236586)
- [Cadmium Chloride results in increased abundance of Cadmium] which affects the expression of ERI2 mRNA (PMID 37236586)
- [Cadmium Chloride results in increased abundance of Cadmium] which results in increased expression of ERLEC1 mRNA (PMID 37325564)
- [Cadmium Chloride results in increased abundance of Cadmium] which results in increased expression of ERLIN1 mRNA (PMID 37236586)
- [Cadmium Chloride results in increased abundance of Cadmium] which results in increased expression of ERLN mRNA (PMID 37236586)
- [Cadmium Chloride results in increased abundance of Cadmium] which results in increased expression of ERMARD mRNA (PMID 37236586)
- [Cadmium Chloride results in increased abundance of Cadmium] which results in decreased expression of ERMARDL2 mRNA (PMID 37236586)
- [Cadmium Chloride results in increased abundance of Cadmium] which results in increased expression of ERMP1 mRNA (PMID 37236586)
- Acetylcysteine inhibits the reaction [[Cadmium Chloride results in increased abundance of Cadmium] which results in increased phosphorylation of ERN1 protein] (PMID 29373603)
- [Cadmium Chloride results in increased abundance of Cadmium] which results in increased expression of ERN1 protein (PMID 37261864)
- [Cadmium Chloride results in increased abundance of Cadmium] which results in increased phosphorylation of ERN1 protein (PMID 29373603)
- [Cadmium Chloride results in increased abundance of Cadmium] which results in decreased expression of ERO1B mRNA (PMID 37236586)
- [Cadmium Chloride results in increased abundance of Cadmium] which results in increased expression of ERRFI1 mRNA (PMID 37325564)
- [Cadmium Chloride results in increased abundance of Cadmium] which results in decreased expression of ESCO1 mRNA (PMID 37236586)
- [Cadmium Chloride results in increased abundance of Cadmium] which results in decreased expression of ESF1 mRNA (PMID 37236586)
- [Cadmium Chloride results in increased abundance of Cadmium] which results in increased expression of ESF1 mRNA (PMID 37325564)
- [Cadmium Chloride results in increased abundance of Cadmium] which affects the expression of ESR1 mRNA (PMID 37236586)
- [Cadmium Chloride results in increased abundance of Cadmium] which results in increased expression of ESS2 mRNA (PMID 37236586)
- [Cadmium Chloride results in increased abundance of Cadmium] which results in decreased expression of ETAA1OS mRNA (PMID 37236586)
- [Cadmium Chloride results in increased abundance of Cadmium] which results in increased oxidation of ETFA protein (PMID 30529385)
- [Cadmium Chloride results in increased abundance of Cadmium] which results in increased expression of ETFB mRNA (PMID 37236586)
- [Cadmium Chloride results in increased abundance of Cadmium] which results in decreased expression of ETFRF1 mRNA (PMID 37236586)
- [Cadmium Chloride results in increased abundance of Cadmium] which results in increased expression of ETNK2 mRNA (PMID 37236586)
- [Cadmium Chloride results in increased abundance of Cadmium] which results in decreased expression of ETNPPL mRNA (PMID 28111341, 37236586)
- [Cadmium Chloride results in increased abundance of Cadmium] which results in increased expression of EVA1A mRNA (PMID 37236586)
- [Cadmium Chloride results in increased abundance of Cadmium] which results in increased expression of EVI2 mRNA (PMID 37236586)
- [Cadmium Chloride results in increased abundance of Cadmium] which results in increased expression of EVI2A mRNA (PMID 37236586)
- [Cadmium Chloride results in increased abundance of Cadmium] which results in increased expression of EVI2B mRNA (PMID 37236586)
- [Cadmium Chloride results in increased abundance of Cadmium] which affects the expression of EWSR1 mRNA (PMID 28111341)
- [Cadmium Chloride results in increased abundance of Cadmium] which results in increased expression of EXOC2 mRNA (PMID 37236586)
- [Cadmium Chloride results in increased abundance of Cadmium] which results in increased expression of EXOC3 mRNA (PMID 37236586)
- [Cadmium Chloride results in increased abundance of Cadmium] which results in increased expression of EXOC3L mRNA (PMID 37236586)
- [Cadmium Chloride results in increased abundance of Cadmium] which results in decreased expression of EXOC5 mRNA (PMID 37236586)
- [Cadmium Chloride results in increased abundance of Cadmium] which results in increased expression of EXOC5 mRNA (PMID 37325564)
- [Cadmium Chloride results in increased abundance of Cadmium] which results in increased expression of EXOC7 mRNA (PMID 37236586)
- [Cadmium Chloride results in increased abundance of Cadmium] which results in increased expression of EXOSC6 mRNA (PMID 37236586)
- [Cadmium Chloride results in increased abundance of Cadmium] which results in decreased expression of EXPH5 mRNA (PMID 37236586)
- [Cadmium Chloride results in increased abundance of Cadmium] which results in decreased expression of EXTL1 mRNA (PMID 37236586)
- [Cadmium Chloride results in increased abundance of Cadmium] which results in decreased expression of EYA3 mRNA (PMID 37325564)
- [Cadmium Chloride results in increased abundance of Cadmium] which results in increased expression of F10 mRNA (PMID 37236586)
- [Cadmium Chloride results in increased abundance of Cadmium] which results in decreased expression of F11 mRNA (PMID 37325564)
- [Cadmium Chloride results in increased abundance of Cadmium] which results in increased expression of F11 mRNA (PMID 37236586)
- [Cadmium Chloride results in increased abundance of Cadmium] which affects the expression of F2R mRNA (PMID 37236586)
- [Cadmium Chloride results in increased abundance of Cadmium] which results in increased expression of F2R mRNA (PMID 37236586)
- [Cadmium Chloride results in increased abundance of Cadmium] which affects the expression of F3 mRNA (PMID 37236586)
- [Cadmium Chloride results in increased abundance of Cadmium] which results in increased expression of F3 mRNA (PMID 37236586)
- [Cadmium Chloride results in increased abundance of Cadmium] which results in increased expression of F8 mRNA (PMID 37236586)
- [Cadmium Chloride results in increased abundance of Cadmium] which results in decreased expression of F9 mRNA (PMID 37236586)
- [Cadmium Chloride results in increased abundance of Cadmium] which results in increased expression of FAAH mRNA (PMID 37236586)
- [Cadmium Chloride results in increased abundance of Cadmium] which results in increased expression of FABP2 mRNA (PMID 37236586)
- [Cadmium Chloride results in increased abundance of Cadmium] which results in decreased expression of FABP4 mRNA (PMID 33259630)
- [Cadmium Chloride results in increased abundance of Cadmium] which results in increased expression of FABP4 mRNA (PMID 36200916)
- [Cadmium Chloride results in increased abundance of Cadmium] which results in increased expression of FABP7 mRNA (PMID 37236586)
- [Cadmium Chloride results in increased abundance of Cadmium] which results in increased expression of FADS1 mRNA (PMID 37236586, 38382403)
- [Cadmium Chloride results in increased abundance of Cadmium] which results in increased expression of FADS2 mRNA (PMID 37236586)
- [Cadmium Chloride results in increased abundance of Cadmium] which results in increased expression of FAHD2A mRNA (PMID 37236586)
- [Cadmium Chloride results in increased abundance of Cadmium] which results in decreased expression of FAM117B mRNA (PMID 37236586)
- [Cadmium Chloride results in increased abundance of Cadmium] which results in increased expression of FAM120C mRNA (PMID 37236586)
- [Cadmium Chloride results in increased abundance of Cadmium] which results in decreased expression of FAM131C mRNA (PMID 37236586)
- [Cadmium Chloride results in increased abundance of Cadmium] which results in decreased expression of FAM135A mRNA (PMID 37236586)
- [Cadmium Chloride results in increased abundance of Cadmium] which results in increased expression of FAM13A mRNA (PMID 37236586)
- [Cadmium Chloride results in increased abundance of Cadmium] which results in decreased expression of FAM161A mRNA (PMID 37236586)
- [Cadmium Chloride results in increased abundance of Cadmium] which results in increased expression of FAM167A mRNA (PMID 37236586)
- [Cadmium Chloride results in increased abundance of Cadmium] which results in increased expression of FAM167B mRNA (PMID 37236586)
- [Cadmium Chloride results in increased abundance of Cadmium] which results in decreased expression of FAM168A mRNA (PMID 28111341)
- [Cadmium Chloride results in increased abundance of Cadmium] which results in increased expression of FAM169B mRNA (PMID 37236586)
- [Cadmium Chloride results in increased abundance of Cadmium] which results in increased expression of FAM174B mRNA (PMID 37236586)
- [Cadmium Chloride results in increased abundance of Cadmium] which results in increased expression of FAM185A mRNA (PMID 37236586)
- [Cadmium Chloride results in increased abundance of Cadmium] which results in decreased expression of FAM193A mRNA (PMID 37236586)
- [Cadmium Chloride results in increased abundance of Cadmium] which results in decreased expression of FAM193B mRNA (PMID 37325564)
- [Cadmium Chloride results in increased abundance of Cadmium] which results in decreased expression of FAM20A mRNA (PMID 37236586)
- [Cadmium Chloride results in increased abundance of Cadmium] which results in increased expression of FAM20C mRNA (PMID 37236586)
- [Cadmium Chloride results in increased abundance of Cadmium] which results in increased expression of FAM219A mRNA (PMID 28111341)
- [Cadmium Chloride results in increased abundance of Cadmium] which results in decreased expression of FAM219B mRNA (PMID 28111341)
- [Cadmium Chloride results in increased abundance of Cadmium] which results in decreased expression of FAM221A mRNA (PMID 37325564)
- [Cadmium Chloride results in increased abundance of Cadmium] which results in increased expression of FAM228A mRNA (PMID 28111341)
- [Cadmium Chloride results in increased abundance of Cadmium] which results in increased expression of FAM3C mRNA (PMID 37236586)
- [Cadmium Chloride results in increased abundance of Cadmium] which results in decreased expression of FAM43A mRNA (PMID 37325564)
- [Cadmium Chloride results in increased abundance of Cadmium] which results in increased expression of FAM47E mRNA (PMID 37236586)
- [Cadmium Chloride results in increased abundance of Cadmium] which results in increased expression of FAM53C mRNA (PMID 37236586)
- [Cadmium Chloride results in increased abundance of Cadmium] which results in increased expression of FAM78A mRNA (PMID 37236586)
- [Cadmium Chloride results in increased abundance of Cadmium] which results in increased expression of FAM83A mRNA (PMID 37236586)
- [Cadmium Chloride results in increased abundance of Cadmium] which results in decreased expression of FAM89B mRNA (PMID 37236586)
- [Cadmium Chloride results in increased abundance of Cadmium] which results in increased expression of FAM98C mRNA (PMID 37236586)
- [Cadmium Chloride results in increased abundance of Cadmium] which results in decreased expression of FANCB mRNA (PMID 37236586)
- [Cadmium Chloride results in increased abundance of Cadmium] which results in decreased expression of FANCE mRNA (PMID 37236586)
- [Cadmium Chloride results in increased abundance of Cadmium] which results in increased expression of FANCG mRNA (PMID 37236586)
- [Cadmium Chloride results in increased abundance of Cadmium] which results in increased expression of FANCL mRNA (PMID 37236586)
- [Cadmium Chloride results in increased abundance of Cadmium] which results in decreased expression of FAP mRNA (PMID 37325564)
- [Cadmium Chloride results in increased abundance of Cadmium] which results in increased expression of FAR2 mRNA (PMID 37236586)
- [Cadmium Chloride results in increased abundance of Cadmium] which results in increased expression of FARP1 mRNA (PMID 37236586)
- [Cadmium Chloride results in increased abundance of Cadmium] which results in decreased expression of FARP2 mRNA (PMID 37236586)
- [Cadmium Chloride results in increased abundance of Cadmium] which results in increased expression of FASN mRNA (PMID 37236586)
- [Cadmium Chloride results in increased abundance of Cadmium] which results in decreased expression of FAU mRNA (PMID 37236586)
- [Cadmium Chloride results in increased abundance of Cadmium] which results in decreased expression of FBLN1 mRNA (PMID 37325564)
- [Cadmium Chloride results in increased abundance of Cadmium] which results in decreased expression of FBLN5 mRNA (PMID 37236586)
- [Tetradecanoylphorbol Acetate co-treated with [Cadmium Chloride results in increased abundance of Cadmium]] affects the expression of FBLN7 mRNA (PMID 31904401)
- [Cadmium Chloride results in increased abundance of Cadmium] which results in decreased expression of FBRSL1 mRNA (PMID 37236586)
- [Cadmium Chloride results in increased abundance of Cadmium] which results in decreased expression of FBXL14 mRNA (PMID 37236586)
- [Cadmium Chloride results in increased abundance of Cadmium] which results in increased expression of FBXL16 mRNA (PMID 37236586)
- [Cadmium Chloride results in increased abundance of Cadmium] which results in increased expression of FBXL6 mRNA (PMID 37325564)
- [Cadmium Chloride results in increased abundance of Cadmium] which results in increased expression of FBXO28 mRNA (PMID 37236586)
- [Cadmium Chloride results in increased abundance of Cadmium] which results in increased expression of FBXO3 mRNA (PMID 28111341)
- [Cadmium Chloride results in increased abundance of Cadmium] which results in decreased expression of FBXO30 mRNA (PMID 28111341)
- [Cadmium Chloride results in increased abundance of Cadmium] which results in increased expression of FBXO30 mRNA (PMID 37236586)
- [Cadmium Chloride results in increased abundance of Cadmium] which results in decreased expression of FBXO32 mRNA (PMID 37325564)
- [Cadmium Chloride results in increased abundance of Cadmium] which results in decreased expression of FBXO34 mRNA (PMID 37236586)
- [Cadmium Chloride results in increased abundance of Cadmium] which results in increased expression of FBXO36 mRNA (PMID 37236586)
- [Cadmium Chloride results in increased abundance of Cadmium] which results in decreased expression of FBXO44 mRNA (PMID 37236586)
- [Cadmium Chloride results in increased abundance of Cadmium] which results in decreased expression of FBXO8 mRNA (PMID 37236586)
- [Cadmium Chloride results in increased abundance of Cadmium] which results in increased expression of FBXO9 mRNA (PMID 37236586)
- [Cadmium Chloride results in increased abundance of Cadmium] which results in decreased expression of FBXW11 mRNA (PMID 37236586)
- [Cadmium Chloride results in increased abundance of Cadmium] which results in increased expression of FBXW2 mRNA (PMID 28111341, 37236586)
- [Cadmium Chloride results in increased abundance of Cadmium] which results in decreased expression of FBXW4 mRNA (PMID 37236586)
- [Cadmium Chloride results in increased abundance of Cadmium] which results in increased expression of FBXW7 mRNA (PMID 37325564)
- [Cadmium Chloride results in increased abundance of Cadmium] which results in increased expression of FBXW8 mRNA (PMID 28111341)
- [Cadmium Chloride results in increased abundance of Cadmium] which results in increased expression of FCGR1 mRNA (PMID 37236586)
- [Cadmium Chloride results in increased abundance of Cadmium] which results in increased expression of FCGR3 mRNA (PMID 37325564)
- [Cadmium Chloride results in increased abundance of Cadmium] which results in increased expression of FCGRT mRNA (PMID 37236586, 37325564)
- [Cadmium Chloride results in increased abundance of Cadmium] which results in decreased expression of FCHO2 mRNA (PMID 37236586)
- [Cadmium Chloride results in increased abundance of Cadmium] which results in increased expression of FCHSD2 mRNA (PMID 37236586)
- [Cadmium Chloride results in increased abundance of Cadmium] which results in increased expression of FDFT1 mRNA (PMID 37236586)
- [Cadmium Chloride results in increased abundance of Cadmium] which results in increased expression of FDX1 mRNA (PMID 37236586)
- [Cadmium Chloride results in increased abundance of Cadmium] which results in increased expression of FECH mRNA (PMID 37325564)
- [Cadmium Chloride results in increased abundance of Cadmium] which results in increased expression of FEN1 mRNA (PMID 28111341)
- [Cadmium Chloride results in increased abundance of Cadmium] which results in increased expression of FERMT1 mRNA (PMID 37236586)
- [Cadmium Chloride results in increased abundance of Cadmium] which results in increased expression of FERMT3 mRNA (PMID 37236586)
- [Cadmium Chloride results in increased abundance of Cadmium] which affects the expression of FEZ2 mRNA (PMID 37236586)
- [Cadmium Chloride results in increased abundance of Cadmium] which results in increased expression of FEZ2 mRNA (PMID 37236586)
- [Cadmium Chloride results in increased abundance of Cadmium] which results in decreased expression of FGA mRNA (PMID 37236586)
- [Cadmium Chloride results in increased abundance of Cadmium] which results in increased expression of FGA mRNA (PMID 37325564)
- [Cadmium Chloride results in increased abundance of Cadmium] which results in decreased expression of FGB mRNA (PMID 37236586)
- [Cadmium Chloride results in increased abundance of Cadmium] which results in increased expression of FGB mRNA (PMID 37325564)
- [Cadmium Chloride results in increased abundance of Cadmium] which results in decreased expression of FGD3 mRNA (PMID 37325564)
- [Cadmium Chloride results in increased abundance of Cadmium] which results in increased expression of FGD4 mRNA (PMID 37236586)
- fexaramine inhibits the reaction [Cadmium results in decreased expression of FGF15 mRNA] (PMID 35934034)
- fexaramine inhibits the reaction [Cadmium results in decreased expression of FGF15 protein] (PMID 35934034)
- [Neomycin co-treated with Ampicillin co-treated with Vancomycin co-treated with Metronidazole] inhibits the reaction [Cadmium results in decreased expression of FGF15 mRNA] (PMID 35934034)
- [Neomycin co-treated with Ampicillin co-treated with Vancomycin co-treated with Metronidazole] inhibits the reaction [Cadmium results in decreased expression of FGF15 protein] (PMID 35934034)
- [Cadmium Chloride results in increased abundance of Cadmium] which results in decreased expression of FGF21 mRNA (PMID 37236586)
- [Cadmium results in increased expression of GALNT3 protein] which results in decreased metabolism of and results in increased secretion of FGF23 protein (PMID 24614234)
- [Cadmium Chloride results in increased abundance of Cadmium] results in increased expression of [FGFR protein co-treated with NCAM1 protein] (PMID 33387572)
- [Cadmium Chloride results in increased abundance of Cadmium] which results in decreased expression of FGFR1 mRNA (PMID 37236586)
- [Cadmium Chloride results in increased abundance of Cadmium] which results in decreased expression of FGG mRNA (PMID 37236586)
- [Cadmium Chloride results in increased abundance of Cadmium] which results in increased expression of FGR mRNA (PMID 37236586)
- [Cadmium Chloride results in increased abundance of Cadmium] which affects the expression of FH1 mRNA (PMID 37236586)
- [Cadmium Chloride results in increased abundance of Cadmium] which results in decreased expression of FHDC1 mRNA (PMID 37325564)
- [Cadmium Chloride results in increased abundance of Cadmium] which results in increased expression of FHDC1 mRNA (PMID 28111341)
- [Cadmium Chloride results in increased abundance of Cadmium] which affects the expression of FHIP1B mRNA (PMID 28111341)
- [Cadmium Chloride results in increased abundance of Cadmium] which results in increased expression of FHL1 mRNA (PMID 37236586)
- [Cadmium Chloride results in increased abundance of Cadmium] which results in increased expression of FHL3 mRNA (PMID 37236586)
- [Cadmium Chloride results in increased abundance of Cadmium] which results in increased expression of FHOD1 mRNA (PMID 37236586)
- [Cadmium Chloride results in increased abundance of Cadmium] which results in decreased expression of FILIP1L mRNA (PMID 28111341, 37236586)
- [Cadmium Chloride results in increased abundance of Cadmium] which results in decreased expression of FIP1L1 mRNA (PMID 37236586)
- [Cadmium Chloride results in increased abundance of Cadmium] which results in decreased expression of FIRRE mRNA (PMID 37325564)
- [Cadmium Chloride results in increased abundance of Cadmium] which results in increased expression of FIRRE mRNA (PMID 37236586)
- [Cadmium Chloride results in increased abundance of Cadmium] promotes the reaction [METTL14 protein binds to FIS1 mRNA] (PMID 36336035)
- [Cadmium Chloride results in increased abundance of Cadmium] which results in increased expression of FIS1 mRNA (PMID 36336035)
- [Cadmium Chloride results in increased abundance of Cadmium] which results in increased expression of FIS1 protein (PMID 36336035)
- [Cadmium Chloride results in increased abundance of Cadmium] which results in increased methylation of FIS1 mRNA (PMID 36336035)
- [[Cadmium Chloride results in increased abundance of Cadmium] which results in increased methylation of FIS1 mRNA] which results in increased abundance of 6-methyladenine (PMID 36336035)
- [Cadmium Chloride results in increased abundance of Cadmium] which results in increased expression of FITM1 mRNA (PMID 37236586)
- [Cadmium Chloride results in increased abundance of Cadmium] which affects the expression of FIZ1 mRNA (PMID 37236586)
- [Cadmium Chloride results in increased abundance of Cadmium] which results in increased expression of FKBP14 mRNA (PMID 37325564)
- [Cadmium Chloride results in increased abundance of Cadmium] which results in decreased expression of FKBP4 mRNA (PMID 37325564)
- [Cadmium Chloride results in increased abundance of Cadmium] which results in increased expression of FKBP4 mRNA (PMID 37236586)
- [Cadmium Chloride results in increased abundance of Cadmium] which results in increased expression of FKBP5 mRNA (PMID 37325564)
- [Cadmium Chloride results in increased abundance of Cadmium] which affects the expression of FKBP8 mRNA (PMID 28111341)
- [Cadmium Chloride results in increased abundance of Cadmium] which results in increased expression of FLAD1 mRNA (PMID 37236586)
- [Cadmium Chloride results in increased abundance of Cadmium] which results in increased expression of FLNB mRNA (PMID 37236586)
- [Cadmium Chloride results in increased abundance of Cadmium] which results in increased expression of FLOT1 mRNA (PMID 37236586)
- [Cadmium Chloride results in increased abundance of Cadmium] which results in increased expression of FLOT2 mRNA (PMID 37236586)
- [Cadmium Chloride results in increased abundance of Cadmium] which results in decreased expression of FLT3 mRNA (PMID 37325564)
- [Cadmium Chloride results in increased abundance of Cadmium] which results in decreased expression of FLVCR1 mRNA (PMID 37236586)
- [Cadmium Chloride results in increased abundance of Cadmium] which results in decreased expression of FMNL2 mRNA (PMID 37236586)
- [Cadmium Chloride results in increased abundance of Cadmium] which results in increased expression of FMO1 mRNA (PMID 37236586)
- [Cadmium Chloride results in increased abundance of Cadmium] which results in increased expression of FMO5 mRNA (PMID 28111341, 37236586)
- [Cadmium Chloride results in increased abundance of Cadmium] which results in decreased expression of FMR1 mRNA (PMID 37236586)
- [[Cadmium Chloride results in increased abundance of Cadmium] which co-treated with Dietary Fats] results in increased expression of FN1 protein (PMID 30912652)
- [Dietary Fats co-treated with Cadmium] results in increased expression of FN1 protein (PMID 34875320)
- [Cadmium Chloride results in increased abundance of Cadmium] which results in decreased expression of FNBP4 mRNA (PMID 37236586)
- [Cadmium Chloride results in increased abundance of Cadmium] which results in increased expression of FND3C2 mRNA (PMID 37325564)
